VEGF Pathway of Drosophila Signaling Pathway (SBML model, repository sybila/bn-ck-analysis)

Publication: PMID 23868318

A limited number of signalling pathways are involved in the specification of cell fate during the development of all animals. Several of these pathways were originally identified in Drosophila. To clarify their roles, and possible cross-talk, we have built a logical model for the nine key signalling pathways recurrently used in metazoan development. In each case, we considered the associated ligands, receptors, signal transducers, modulators, and transcription factors reported in the literature. Implemented using the logical modelling software GINsim, the resulting models qualitatively recapitulate the main characteristics of each pathway, in wild type as well as in various mutant situations (e.g. loss-of-function or gain-of-function). These models constitute pluggable modules that can be used to assemble comprehensive models of complex developmental processes. Moreover, these models of Drosophila pathways could serve as scaffolds for more complicated models of orthologous mammalian pathways. Comprehensive model annotations and GINsim files are provided for each of the nine considered pathways. (Fig3C from the paper)

Compartments: extracellular; cytosol

Species
- Pvf1: symbol S_4; in extracellular; fixed. Vascular endothelial growth factor 1. UniProt ID: Q9VWP6 Gene Name: Pvf1 Ge
- Pvf3: symbol S_8; in extracellular; fixed. Vascular endothelial growth factor 3 UniProt ID: Q9VM39 Gene Name: Pvf3
- Src42: symbol S_11; in extracellular; fixed. Src oncogene Gene Name: Src42A Gene ID: 35524
- Sty: symbol S_12; in extracellular; fixed. Sprouty Protein UniProt ID: O44783 Gene Name: sty Gene ID: 38424
- CNK: symbol S_13; in extracellular; fixed. Connector Enhancer of KSR (CNK) UniProt ID: Q7KNQ9 Gene Name: cnk Gene ID: 36952
- Pvf2: symbol S_15; in extracellular; fixed. Vascular endothelial growth factor 2 UniProt ID: Q9VM43 Gene Name: Pvf2
- msk: symbol S_17; in extracellular; fixed. RPS6KA4 = ribosomal protein S6 kinase, 90kDa, polypeptide 4 UniProt ID: A0PJF8
- Ksr: symbol S_18; in extracellular; fixed. Protein Kinase Suppressor of RAS UniProt ID: Q24171 Gene Name: ksr Gene ID: 4066
- Ras: symbol S_1; in cytosol; initial 0; levels 0-1. Raspberry Ras-like protein 2 (RAS) UniProt ID: P04388 Gene Name: ras
- Targets: symbol S_2; in cytosol; initial 0; levels 0-1. Target nodes from the paper [1]
- Pnt: symbol S_3; in cytosol; initial 0; levels 0-1. Pointed (PNT) UniProt ID: B4HFD9 Gene Name: pnt
- Drk: symbol S_5; in cytosol; initial 0; levels 0-1. Downstream of receptor kinase (DRK) UniProt ID: Q08012 Gene Name: drk Gene ID: 3649
- Dsor1: symbol S_6; in cytosol; initial 0; levels 0-1. Downstream of RAF1 (DSOR1) UniProt ID: X2JAZ3 Gene Name: Dsor1 Gene ID: 31872
- Sos: symbol S_7; in cytosol; initial 0; levels 0-1. SOS1 = son of sevenless homolog 1 (Drosophila) UniProt ID: Q07889 Gene Name: SOS1
- Pvr: symbol S_9; in cytosol; initial 0; levels 0-1. Vascular endothelial growth receptor UniProt ID: B6IDV6 Gene Name: Pvr Gene ID: 341
- Aop: symbol S_10; in cytosol; initial 0; levels 0-1. transcriptional Co-repressor Anterior Open
- Raf: symbol S_14; in cytosol; initial 0; levels 0-1. RAF1 = v-raf-1 murine leukemia viral oncogene homolog 1
- Rl: symbol S_16; in cytosol; initial 0; levels 0-1. RL (Rolled/MAPK) mitogen-activated protein kinase ERK-A UniProt ID: P40417

Logical rules
- Ras: level 1 if S_7 = 1 and not (S_12 = 1); otherwise 0
   inputs: Sty (inhibits), Sos (activates)
   Sos positively regulates Ras [1]. Sty negatively regulates Ras [1].
- Targets: level 1 if S_3 = 1 and not (S_10 = 1); otherwise 0
   inputs: Pnt (activates), Aop (inhibits)
   Pnt positively regulates Targets [1]. Aop negatively  regulates Targets [1].
- Pnt: level 1 if S_16 = 1; otherwise 0
   inputs: Rl (activates)
   R1 positively regulates Pnt [1, 2, 3, 4, 5, 6, 7, 8, 9, 10]
- Drk: level 1 if S_9 = 1; otherwise 0
   inputs: Pvr (activates)
   Pvr activates Drk [1].
- Dsor1: level 1 if S_14 = 1; otherwise 0
   inputs: Raf (activates)
   Raf positively regulates DSOR1 [1, 2]
- Sos: level 1 if S_5 = 1; otherwise 0
   inputs: Drk (activates)
   Drk positively regulates sos [1]
- Pvr: level 1 if S_8 = 1 or S_15 = 1 or S_4 = 1; otherwise 0
   inputs: Pvf2 (activates), Pvf1 (activates), Pvf3 (activates)
   Three genes in the Drosophila genome code for PVR ligands: PVF1, PVF2, and PVF3. [1, 2]
- Aop: level 1 if not (S_16 = 1); otherwise 0
   inputs: Rl (inhibits)
   Rl inhibits Aop [1, 2]
- Raf: level 1 if S_1 = 1 and S_13 = 1 and S_11 = 1 and S_18 = 1; otherwise 0
   inputs: CNK (activates), Src42 (activates), Ksr (activates), Ras (activates)
   CNK activates RAF [1]. Src42 activates RAF [1]. Ksr activates RAF [1, 2]. Ras activates RAF [1, 2].
- Rl: level 1 if S_6 = 1 and S_17 = 1; otherwise 0
   inputs: msk (activates), Dsor1 (activates)
   msk activates Rl [1]. Dsor1 activates Rl [1, 2]